Organism: Homo sapiens
Source: DisGeNet, disease

Members (15):
1. ACTA1, BIN1, CCDC78, DNM2, MTM1, MTMR14, MYF6, MYH7, ORAI1, RYR1, SELENON, SPEG, STIM1, TPM2, TPM3

Category: Myopathy, Centronuclear, Autosomal Dominant